Hmgn1 (MGI:MGI:96120)
Organism: Mus musculus
Type: Gene Ontology causal activity model

Annotated activities:
- Hmgn1 has chromatin binding [direct assay: PMID 12660172]
- Hmgn1 acts causally upstream of or within obsolete positive regulation of NAD+ ADP-ribosyltransferase activity [mutant phenotype: PMID 22736760]
- Hmgn1 acts causally upstream of or within regulation of epithelial cell proliferation [mutant phenotype: PMID 16466397]
- Hmgn1 acts causally upstream of or within response to UV-B [mutant phenotype: PMID 12660172]
- Hmgn1 acts causally upstream of or within transcription-coupled nucleotide-excision repair [mutant phenotype: PMID 12660172]
- Hmgn1 acts causally upstream of or within chromatin organization [mutant phenotype: PMID 12660172]
- Hmgn1 acts causally upstream of or within post-embryonic camera-type eye morphogenesis [mutant phenotype: PMID 16466397]
- Hmgn1 acts causally upstream of or within pyrimidine dimer repair by nucleotide-excision repair [mutant phenotype: PMID 12660172]
- Hmgn1 acts causally upstream of or within response to UV-C [direct assay: PMID 12660172]
- Hmgn1 acts causally upstream of or within regulation of development, heterochronic [genetic interaction: PMID 11133167]
- Hmgn1 acts causally upstream of or within regulation of transcription by RNA polymerase II [mutant phenotype: PMID 21278158]
- Hmgn1 has protein binding; input Parp1 [physical interaction: PMID 22736760]
Other statements:
- Hmgn1 (located in nucleus (part of cornea epithelium; part of basal cell)) [direct assay: PMID 16466397]
- Hmgn1 (located in nucleus (part of oocyte)) [direct assay: PMID 11133167]